MNXR177001: RXN-7793.c

Reaction: UDP + Glucosyl-Ceramides = UDP-alpha-D-glucose + Plant-Ceramides-I
Not balanced or not checked.
Compounds:
- UDP (MNXM1102128; chebi:58223), C9H11N2O12P2, charge -3, SMILES O=C1C=CN([C@@H]2O[C@H](COP(=O)([O-])OP(=O)([O-])[O-])[C@@H](O)[C@H]2O)C(=O)N1
- Glucosyl-Ceramides (MNXM525952; seedM:cpd27168), C25H48NO8*, charge 0, SMILES [*]C(=O)N[C@H](CO[C@H]1O[C@@H](CO)[C@H](O)[C@@H](O)[C@H]1O)[C@H](O)CCCCCCCCCCCCCCC
- UDP-alpha-D-glucose (MNXM1364019; chebi:58885), C15H22N2O17P2, charge -2, SMILES O=C1C=CN([C@@H]2O[C@H](COP(=O)([O-])OP(=O)([O-])O[C@H]3O[C@H](CO)[C@@H](O)[C@H](O)[C@H]3O)[C@@H](O)[C@H]2O)C(=O)N1
- Plant-Ceramides-I (MNXM680676; seedM:cpd27879), C19H38NO3*, charge 0, SMILES [*]C(=O)N[C@@H](CO)[C@H](O)CCCCCCCCCCCCCCC
EC numbers: 2.4.1.80 (ceramide glucosyltransferase)

The same reaction in each source database:
- ModelSEED rxn24443 (RXN-7793.c): Plant-Ceramides-I + UDP-GLUCOSE = UDP + Glucosyl-Ceramides
- ModelSEED rxn24444 (RXN-7793.r): Plant-Ceramides-I + UDP-GLUCOSE = UDP + Glucosyl-Ceramides
